Transcriptional Link between HER2, JAM-A and FOXA1 in Breast Cancer
A Transcriptional Link between HER2, JAM-A and FOXA1 in Breast Cancer. Rodrigo G. B. Cruz, et al. Cells. 2022 Feb;11(4):735. PMC8870165, F8

Proposed model linking JAM-A and HER2 in breast cancer. High JAM-A expression in the cell membrane of certain cancer cells leads to upregulated expression of the transcription factor FOXA1, by a pathway potentially involving β-catenin (dotted line). FOXA1 is capable of translocating to the nucleus and turning on the transcription of HER2, whereupon a subsequent upregulation of HER2 protein expression would be predicted to drive tumorigenic signaling via pathways including the activation of AKT and ERK.

Candidate Homo sapiens genes, from OCR of the figure and alias matching: F11R, FOXA1, ERBB2, AKT1, AKT2, AKT3, EPHB2, MAPK1, MAPK3
